Pathway: brassinosteroid biosynthesis
Organism: Oryza sativa subsp. indica (Rice)

Class: Plant hormone biosynthesis

Member: Cytochrome P450 724B1, gene CYP724B1, UniProt B8AV52, EC 1.14.14.-
  campesterol + reduced [NADPH--hemoprotein reductase] + O2 => (22S)-22-hydroxycampesterol + oxidized [NADPH--hemoprotein reductase] + H2O + H(+) [RHEA:69835]
  Cofactors: heme
  Location: Membrane; Single-pass membrane protein
  Function: Involved in brassinosteroid biosynthesis (By similarity). Involved in internode elongation and seed development (By similarity). Catalyzes the conversion of campesterol (CR) to (22S)-22-hydroxycampesterol (22-OHCR, 22-hydroxyCR) (By similarity).
  Evidence for the pathway: by similarity
Member: Cytochrome P450 90A3, gene CYP90A3, UniProt B8BJ22, EC 1.14.99.-
  Cofactors: heme
  Location: Membrane; Single-pass membrane protein
  Function: Catalyzes the C23-alpha-hydroxylation step in brassinosteroid biosynthesis (By similarity). Converts 6-deoxocathasterone (6-deoxoCT) to 6-deoxoteasterone (6-deoxoTE) in the late C6-oxidation pathway and cathasterone (CT) to teasterone (TE) in the early C6-oxidation pathway of brassinolide (BL) biosynthesis (By similarity).
  Evidence for the pathway: by similarity
Member: Cytochrome P450 90A4, gene CYP90A4, UniProt A2ZHX7, EC 1.14.99.-
  Cofactors: heme
  Location: Membrane; Single-pass membrane protein
  Function: Catalyzes the C23-alpha-hydroxylation step in brassinosteroid biosynthesis (By similarity). Converts 6-deoxocathasterone to 6-deoxoteasterone in the late C6-oxidation pathway and cathasterone to teasterone (TE) in the early C6-oxidation pathway of brassinolide (BL) biosynthesis (By similarity).
  Evidence for the pathway: by similarity
Member: Steroid (22S)-hydroxylase, gene CYP90B2, UniProt B8AJL3, EC 1.14.14.178
  a C28-steroid + reduced [NADPH--hemoprotein reductase] + O2 => a (22S)-22-hydroxy C28-steroid + oxidized [NADPH--hemoprotein reductase] + H2O + H(+) [RHEA:70063]
  campesterol + reduced [NADPH--hemoprotein reductase] + O2 => (22S)-22-hydroxycampesterol + oxidized [NADPH--hemoprotein reductase] + H2O + H(+) [RHEA:69835]
  campestanol + reduced [NADPH--hemoprotein reductase] + O2 => 6-deoxycathasterone + oxidized [NADPH--hemoprotein reductase] + H2O + H(+) [RHEA:69831]
  Cofactors: heme
  Location: Membrane; Single-pass membrane protein
  Function: Catalyzes the C22-alpha-hydroxylation step in brassinosteroid biosynthesis, which is the rate-limiting step in this biosynthetic pathway (By similarity). Catalyzes the conversion of campesterol (CR) to (22S)-22-hydroxycampesterol (22-OHCR, 22-hydroxyCR) and of campestanol (CN) to 6-deoxocathasterone (6-deoxoCT) (By similarity).
  Evidence for the pathway: by similarity
Member: Cytochrome P450 90D2, gene CYP90D2, UniProt A2WLP4, EC 1.14.14.-
  6-deoxoteasterone + reduced [NADPH--hemoprotein reductase] + O2 => 3-dehydro-6-deoxoteasterone + oxidized [NADPH--hemoprotein reductase] + 2 H2O + H(+) [RHEA:69983]
  Cofactors: heme
  Location: Membrane; Single-pass membrane protein
  Function: Catalyzes the C6-oxidation step in brassinosteroids biosynthesis (By similarity). May convert 6-deoxoteasterone (6-deoxoTE) to 3-dehydro-6-deoxoteasterone (6-deoxo3DT, 6-deoxo3DHT), and teasterone (TE) to 3-dehydroteasterone (3DT, 3-DHT) (By similarity). Involved in the elongation of leaf sheaths and stems (By similarity).
  Evidence for the pathway: by similarity
